Reaction: UDP + H(+) + trans-zeatin-O-glucoside-7-N-glucoside = UDP-alpha-D-glucose + O-beta-D-glucosyl-trans-zeatin
Mass and charge balanced.

The same reaction in each source database:
- ModelSEED: O-beta-D-Glucosylzeatin + UDP-GLUCOSE = UDP + trans-zeatin-O-glucoside-7-N-glucoside
- ModelSEED: UDP-glucose + O-beta-D-Glucosylzeatin = UDP + trans-zeatin-O-glucoside-7-N-glucoside

Names: RXN-4736.c; RXN-4736.c.metaexp.CPD-12575
EC numbers: 2.4.1.-
Source identifiers: ModelSEED rxn24003, ModelSEED rxn24004
MetaNetX MNXR197660
